MNXR204572: reaction in the MetaNetX namespace

Reaction: (25R)-3alpha,7alpha-dihydroxy-5beta-cholestan-26-oate (MNXM1107209) [side 1] + H(+) (MNXM1) [side 2] + ADP (MNXM40333) [side 2] + phosphate (MNXM9) [side 2] = (25R)-3alpha,7alpha-dihydroxy-5beta-cholestan-26-oate (MNXM1107209) [side 2] + ATP (MNXM3) [side 2] + H2O (WATER) [side 2]
Mass and charge balanced. Transport between compartments.
Compounds:
- (25R)-3alpha,7alpha-dihydroxy-5beta-cholestan-26-oate (MNXM1107209; chebi:58750), C27H45O4, charge -1, SMILES C[C@H](CCC[C@@H](C)[C@H]1CC[C@H]2[C@@H]3[C@H](O)C[C@@H]4C[C@H](O)CC[C@]4(C)[C@H]3CC[C@]12C)C(=O)[O-]
- H(+) (MNXM1; mnx:PROTON), H, charge 1, SMILES [H+]
- ADP (MNXM40333; chebi:456216), C10H12N5O10P2, charge -3, SMILES NC1=NC=NC2=C1N=CN2[C@@H]1O[C@H](COP(=O)([O-])OP(=O)([O-])[O-])[C@@H](O)[C@H]1O
- phosphate (MNXM9; chebi:43474), HO4P, charge -2, SMILES [H]OP(=O)([O-])[O-]
- ATP (MNXM3; chebi:30616), C10H12N5O13P3, charge -4, SMILES NC1=NC=NC2=C1N=CN2[C@@H]1O[C@H](COP(=O)([O-])OP(=O)([O-])OP(=O)([O-])[O-])[C@@H](O)[C@H]1O
- H2O (WATER; mnx:WATER), H2O, charge 0, SMILES [H]O[H]

The same reaction in each source database:
- VMH DHCHOLESTANATEATP: Water [cytosol] + ATP [cytosol] + 3alpha,7alpha-Dihydroxy-5beta-cholestanate [cytosol] => h [cytosol] + ADP [cytosol] + hydrogenphosphate [cytosol] + 3alpha,7alpha-Dihydroxy-5beta-cholestanate [extracellular]
- VMH r2518: Water [cytosol] + ATP [cytosol] + 3alpha,7alpha-Dihydroxy-5beta-cholestanate [cytosol] => h [cytosol] + ADP [cytosol] + hydrogenphosphate [cytosol] + 3alpha,7alpha-Dihydroxy-5beta-cholestanate [peroxisome]
